adenosylcobalamin biosynthesis II (aerobic)

Organisms with evidence: Brucella melitensis, Pseudomonas denitrificans, Rhodobacter capsulatus, Sinorhizobium meliloti
Source: MetaCyc
The source copy stores no step order; order and directions below are inferred from shared metabolites.

Identifier: P381-PWY
Synonyms: adenosylcobalamin biosynthesis II (late cobalt incorporation); vitamin B12 biosynthesis
Pathway class: Adenosylcobalamin de novo Biosynthesis
Sub-pathways: tetrapyrrole biosynthesis I (from glutamate); cob(II)yrinate a,c-diamide biosynthesis II (late cobalt incorporation); adenosylcobalamin biosynthesis from adenosylcobinamide-GDP I
Linked pathways: L-threonine -> superpathway of L-threonine biosynthesis
Expected taxonomic range: Bacteria; Archaea
Key reactions: cobaltochelatase; cobalamin 5'-phosphate synthase; cobaltochelatase; RXN-8626; aerobic 5,6-dimethylbenzimidazole synthase; adenosylcobinamide-phosphate synthase
References: PMID 9446573, 1917841, 11935176, 16592942, 12195810

Summary:
General Background

Adenosylcobalamin (also known as vitamin B12 or coenzyme B12) was discovered in the 1920s after Minot and Murphy reported that they could cure the symptoms of pernicious anaemia by feeding patients with crude liver extract [Minot26] (they received the Nobel prize in 1934 for this discovery). The unknown factor has been isolated and subsequently crystallized in 1948 [Smith48, Rickes48], and was given the name vitamin B12 and, as it was shown to contain a cobalt ion, cobalamin (although this term is used to describe a family of related compounds) [PMID 12195810].

Cobalamins are some of the most structurally complex small molecules made in Nature. They contain a contracted porphinoid ring with a cobalt ion ligated at its center and further held in place by a lower axial base ( 5,6-dimethylbenzimidazole) and a methyl or adenosyl group that function as an upper axial ligand. Their biosynthesis is similarly complex, and requires more than thirty genes. Cobalamin biosynthesis is confined to only some bacteria and archaea [PMID 11935176].

Two main pathways are known for adenosylcobalamin biosynthesis - an aerobic pathway (this pathway) and an anaerobic pathway (see adenosylcobalamin biosynthesis I (anaerobic)). The main differences between these pathways are the timing of the Co2+ ion insertion and the ring-contraction mechanism (for more about ring contraction, see [PMID 16592942]). Co2+ is inserted early on in the anaerobic pathway, and rather late in the aerobic pathway. The two different routes then merge at cob(II)yrinate a,c-diamide, and the later part of the pathway is identical, or at least very similar.

About This Pathway

The best characterized aerobic adenosylcobalamin biosynthetic pathway is that of the aerobic bacterium Pseudomonas denitrificans.

The biosynthesis of adenosylcobalamin starts with the biosynthesis of the tetrapyrrole intermediate uroporphyrinogen-III, which is a common intermediate in the biosynthesis of several important compounds, such as heme and chlorophyl. Uroporphyrinogen III is converted to a corrin ring by a complex process that involves (among other things) the attachment of eight methyl groups, all derived from S-adenosyl-L-methionine (SAM). During the process the ring contracts via bonding of carbons C-1 and C-19 to each other, eliminating carbon C-20 from the ring. Both the C-20 carbon and the added C-20 methyl group are lost in the form of acetate.

The intermediates formed prior to the formation of the corrin ring are called precorrins. The precorrins are numbered corresponding to the number of methyl groups that have been already introduced. If two different intermediates have the same number of methyl groups, they are also labeled by A or B (as in precorrin-6A). If there is still some uncertainty about an intermediate, it is given a temporary designation of X or Y.

The first committed step in this pathway is the addition of a methyl group to carbon C-20 of the tetrapyrrole ring to give precorrin-3A. This intermediate, which contains three additional methyl groups (compared with uroporphyrinogen-III), is oxidized by precorrin-3B synthase, using molecular oxygen, to precorrin-3B, an intermediate that has been described as "spring-loaded for contraction" [PMID 12195810]. This intermediate, which has a hydroxy group at carbon C-20, forms a lactone between carbons C-1 and C-2. However, the ring is not contracted until the next enzyme (another methyltransferase) adds a methyl group to carbon C-17. At this point the ring contracts, forming the next intermediate, precorrin-4. Following the addition of four more methyl groups (at positions C-11, C-1, C-5 and C-15) and the release of acetate and CO2, the final precorrin intermediate, precorrin-8x, is formed. This intermediate is the substrate for the enzyme precorrin-8x methylmutase subunit, which finally converts it to a true corrin ring compound, hydrogenobyrinate.

This corrin ring intermediate still requires an extensive modification. Successive amidation reactions transfer two amide groups from two L-glutamine molecules to the carboxy groups a and c, resulting in cob(II)yrinate a,c-diamide, and a Co2+ ion is inserted into the ring by the enzyme cobaltochelatase, forming cob(II)yrinate a,c-diamide - the point where the early-insertion and late-insertion pathways combine.

The Co2+ ion is immediately reduced to Co1+ and is adenosylated to form adenosyl-cobyrinate a,c-diamide. Additional amidation of carboxy groups b, d, e and g generates adenosylcobyrate. At this point the lower ligand base is synthesized and tethered to the corrin ring via a structure known as the nucleotide loop, which is composed of some form of (R)-1-aminopropan-2-ol and 5,6-dimethylbenzimidazole. More information about the biosynthesis of these side chains is provided in the pathways aminopropanol phosphate biosynthesis I and 5,6-dimethylbenzimidazole biosynthesis I (aerobic).

There is some uncertainty about the order in which some of the final reactions of the pathway occur. Depending on the order of the reactions, different intermediates may form. It was initially assumed that (R)-1-aminopropan-2-ol serves as substrate for the enzyme that attaches it to adenosylcobyrate. However, the Km value for (R)-1-aminopropan-2-ol is very high (20mM), suggesting this may not be the natural substrate. Recent findings in Salmonella enterica enterica serovar Typhimurium suggest that the natural substrate is actually (R)-1-amino-2-propanol O-2-phosphate. In this case the product of the reaction is adenosyl-cobinamide phosphate, which is further phosphorylated by GTP to adenosylcobinamide-GDP [PMID 9446573]. Even though this has not been proven in Pseudomonas denitrificans, we have decided to present the pathway using this route. Another uncertainty concerns the addition of α-ribazole 5'-phosphate to adenosylcobinamide-GDP. The adenosyl-cobalamin (5'-phosphate) synthase enzyme isolated from Pseudomonas denitrificans accepts both α-ribazole and α-ribazole 5'-phosphate as substrates [PMID 1917841]. It is not clear whether α-ribazole 5'-phosphate is added directly, generating adenosylcobalamin 5'-phosphate, followed by dephosphorylation to adenosylcobalamin (as shown here), or whether the phosphate group is first removed from α-ribazole 5'-phosphate, in which case α-ribazole is added, and the product is adenosylcobalamin. We have chosen to use the first option in this pathway diagram.

Steps:
1. a tRNAglu + L-glutamate + ATP => an L-glutamyl-[tRNAGlu] + diphosphate + AMP (EC 6.1.1.17; GLURS-RXN)
   enzyme: glutamyl-tRNAGlu synthetase [Bacillus subtilis], encoded by gltX (BSU00920)
   enzyme: glutamate—tRNA ligase [Escherichia coli], encoded by gltX (b2400); cofactors: Mg2+, Zn2+; inhibited by glutamyl-β-ketophosphonate-adenosine (competitive), 5'-O-[N-(L-glutamyl)-sulfamoyl] adenosine (competitive); located in cytosol
   enzyme: glutamyl-tRNAGlu synthetase, gene not recorded (protein Glutamyl-tRNAGlx synthetase)
   enzyme: glutamate-tRNA ligase [Deinococcus radiodurans], encoded by gltX
   follows step 2
2. an L-glutamyl-[tRNAGlu] + NADPH + H+ => (S)-4-amino-5-oxopentanoate + NADP+ + a tRNAglu (EC 1.2.1.70; GLUTRNAREDUCT-RXN)
   enzyme: glutamyl-tRNA reductase [Escherichia coli], encoded by hemA (b1210); located in cytosol
   enzyme: glutamyl-tRNA reductase [Arabidopsis thaliana], encoded by HEMA1 (At1g58290), HEMA2 (At1g09940)
3. (S)-4-amino-5-oxopentanoate => 5-aminolevulinate (EC 5.4.3.8; GSAAMINOTRANS-RXN)
   enzyme: glutamate-1-semialdehyde aminotransferase [Arabidopsis thaliana], encoded by GSA1 (At5g63570)
   enzyme: glutamate-1-semialdehyde aminotransferase [Escherichia coli], encoded by hemL (b0154); cofactors: pyridoxal 5'-phosphate; inhibited by carboxymethoxylamine, gabaculine; located in cytosol
   enzyme: glutamate-1-semialdehyde 2,1-aminomutase [Salmonella enterica], encoded by hemL (STM0202)
4. 2 5-aminolevulinate => H+ + 2 H2O + porphobilinogen (EC 4.2.1.24; PORPHOBILSYNTH-RXN)
   enzyme: porphobilinogen synthase [Homo sapiens], encoded by ALAD (P13716)
   enzyme: porphobilinogen synthase [Rhodobacter capsulatus], encoded by hemB (P42504)
   enzyme: porphobilinogen synthase, gene not recorded (protein δ-aminolevulinate dehydratase subunit); activated by ammonium (allosteric), K+ (allosteric), Li+ (allosteric), Rb+ (allosteric); inhibited by Mn2+, heme b, p-chloromercuribenzoate, hydrogen cyanide (competitive), pyridoxamine, pyridoxal 5'-phosphate (noncompetitive), pyridoxal, Mg2+, protoporphyrin IX
   enzyme: porphobilinogen synthase [Escherichia coli], encoded by hemB (b0369); cofactors: Zn2+; inhibited by o-phenanthroline, Mg2+; located in cytosol
   enzyme: porphobilinogen synthase [Cereibacter sphaeroides], encoded by hemB
5. 4 porphobilinogen + H2O => preuroporphyrinogen + 4 ammonium (EC 2.5.1.61; OHMETHYLBILANESYN-RXN)
   enzyme: hydroxymethylbilane synthase [Escherichia coli], encoded by hemC (b3805); cofactors: dipyrromethane cofactor; inhibited by pyridoxal 5'-phosphate, sodium tetrahydridoborate; located in cytosol
   enzyme: porphobilinogen deaminase [Arabidopsis thaliana], encoded by HEMC (At5g08280); cofactors: dipyrromethane cofactor; inhibited by Co2+, Zn2+, Ag+, Hg2+, hydroxylamine, Na+, 2-bromoporphobilinogen (competitive), ammonia, K+, Cd2+; located in chloroplast
   enzyme: porphobilinogen deaminase, gene not recorded; inhibited by I2, p-chloromercuribenzoate, Hg2+, N-ethylmaleimide
   enzyme: porphobilinogen deaminase [Homo sapiens], encoded by HMBS (P08397)
   enzyme: porphobilinogen deaminase [Cereibacter sphaeroides], encoded by hemC
6. preuroporphyrinogen => uroporphyrinogen-III + H2O (EC 4.2.1.75; UROGENIIISYN-RXN)
   enzyme: uroporphyrinogen III cosynthetase, gene not recorded; inhibited by sodium chloride, potassium chloride, Mg2+, sodium sulfate, ammonium chloride
   enzyme: uroporphyrinogen-III synthase [Escherichia coli], encoded by hemD (b3804); located in cytosol
   enzyme: uroporphyrinogen III synthase [Arabidopsis thaliana], encoded by AT2G26540 (At2g26540); located in chloroplast
   enzyme: uroporphyrinogen III synthase, gene not recorded
   enzyme: uroporphyrinogen-III synthase [Homo sapiens], encoded by UROS (P10746)
7. S-adenosyl-L-methionine + uroporphyrinogen-III => H+ + S-adenosyl-L-homocysteine + precorrin-1 (EC 2.1.1.107; UROPORIIIMETHYLTRANSA-RXN)
   enzyme: S-adenosyl-L-methionine:uroporphyrinogen-III C-methyltransferase [Methanobacterium ivanovii], encoded by corA (P29564)
   enzyme: uroporphyrinogen-III (C2)-methyltransferase [Salmonella enterica], encoded by cysG (STM3477)
   enzyme: S-adenosyl-L-methionine:uroporphyrinogen-III C-methyltransferase [Escherichia coli], encoded by cysG (b3368); located in cytosol
   enzyme: uroporphyrinogen-III C-methyltransferase [Saccharomyces cerevisiae], encoded by MET1 (YKR069W)
   enzyme: uroporphyrin-III (C2)-methyltransferase [Pseudomonas denitrificans], encoded by cobA (P21631); inhibited by uroporphyrinogen-III (allosteric)
8. S-adenosyl-L-methionine + precorrin-1 => S-adenosyl-L-homocysteine + precorrin-2 (EC 2.1.1.107; RXN-8675)
   enzyme: uroporphyrinogen-III (C7)-methyltransferase [Salmonella enterica], encoded by cysG (STM3477)
   enzyme: uroporphyrin-III (C7)-methyltransferase [Pseudomonas denitrificans], encoded by cobA (P21631); inhibited by S-adenosyl-L-homocysteine (allosteric)
   enzyme: S-adenosyl-L-methionine:precorrin-1 C-methyltransferase [Methanobacterium ivanovii], encoded by corA (P29564)
   enzyme: precorrin-1 C-methyltransferase [Saccharomyces cerevisiae], encoded by MET1 (YKR069W)
   enzyme: S-adenosyl-L-methionine:precorrin-1 C-methyltransferase [Escherichia coli], encoded by cysG (b3368); located in cytosol
9. S-adenosyl-L-methionine + precorrin-2 => H+ + S-adenosyl-L-homocysteine + precorrin-3A (EC 2.1.1.130; 2.1.1.130-RXN)
   enzyme: precorrin-2 (C20)-methyltransferase [Pseudomonas denitrificans], encoded by cobI (P21639)
10. precorrin-3A + oxygen + NADH + H+ => precorrin-3B + H2O + NAD+ (EC 1.14.13.83; R321-RXN)
   enzyme: precorrin-3B synthase [Pseudomonas denitrificans], encoded by cobG (P21637); cofactors: a [4Fe-4S] iron-sulfur cluster
   enzyme: precorrin 3B synthase [Rhodobacter capsulatus], encoded by cobZ (O68107); cofactors: heme b, a [4Fe-4S] iron-sulfur cluster, FAD
11. S-adenosyl-L-methionine + precorrin-3B => 2 H+ + precorrin-4 + S-adenosyl-L-homocysteine (EC 2.1.1.131; 2.1.1.131-RXN)
   enzyme: precorrin-3B (C17)-methyltransferase [Pseudomonas denitrificans], encoded by cobJ (P21640)
12. S-adenosyl-L-methionine + precorrin-4 => precorrin-5 + S-adenosyl-L-homocysteine + H+ (EC 2.1.1.133; 2.1.1.133-RXN)
   enzyme: precorrin-4 (C11)-methyltransferase [Pseudomonas denitrificans], encoded by cobM (P21922)
13. S-adenosyl-L-methionine + precorrin-5 + H2O => 2 H+ + precorrin-6A + S-adenosyl-L-homocysteine + acetate (EC 2.1.1.152; R322-RXN)
   enzyme: precorrin-5 (C1)-methyltransferase [Pseudomonas denitrificans], encoded by cobF (P21636)
14. precorrin-6A + NADPH + H+ <=> precorrin-6B + NADP+ (EC 1.3.1.54; 1.3.1.54-RXN)
   enzyme: precorrin-6A reductase [Pseudomonas denitrificans], encoded by cobK (P21920)
15. S-adenosyl-L-methionine + precorrin-6B + H+ => precorrin-7 + S-adenosyl-L-homocysteine + CO2 (RXN-13824)
   enzyme: precorrin-6B (C15) methyltransferase [Pseudomonas denitrificans], encoded by cobL (P21921)
16. S-adenosyl-L-methionine + precorrin-7 => precorrin-8x + S-adenosyl-L-homocysteine + 2 H+ (RXN-13826)
   enzyme: precorrin-7 (C5) methyltransferase [Pseudomonas denitrificans], encoded by cobL (P21921)
17. H+ + precorrin-8x <=> hydrogenobyrinate (EC 5.4.99.61; 5.4.1.2-RXN)
   enzyme: precorrin-8x methylmutase [Pseudomonas denitrificans], encoded by cobH (P21638); inhibited by hydrogenobyrinate (competitive)
18. hydrogenobyrinate + 2 L-glutamine + 2 ATP + 2 H2O => 2 H+ + 2 L-glutamate + hydrogenobyrinate a,c-diamide + 2 ADP + 2 phosphate (EC 6.3.5.9; R341-RXN)
   enzyme: hydrogenobyrinate a,c-diamide synthase [Pseudomonas denitrificans], encoded by cobB (P21632); cofactors: Mg2+
19. hydrogenobyrinate a,c-diamide + Co2+ + ATP + H2O => 3 H+ + cob(II)yrinate a,c-diamide + ADP + phosphate (EC 6.6.1.2; R342-RXN)
   enzyme: cobaltochelatase [Pseudomonas denitrificans], encoded by cobN (P29929) + cobT (P29934) + cobS (P29933); cofactors: Mg2+; inhibited by Ni2+, Zn2+, Cu2+, Fe2+, AMP, adenylyl-imidodiphosphate, ADP, adenosine 5'[β,γ-methylene]triphosphate, N-ethylmaleimide, diphosphate
20. cob(II)yrinate a,c-diamide + a [corrinoid adenosyltransferase] => cob(II)yrinate a,c-diamide-[corrinoid adenosyltranferase] (RXN-19344)
   enzyme: corrinoid adenosyltransferase CobO [Salmonella enterica], encoded by cobA (STM1718)
   enzyme: corrinoid adenosyltransferase CobO [Pseudomonas denitrificans], encoded by cobO (P29930)
   follows step 22
21. a [reduced flavoprotein] + 2 cob(II)yrinate a,c-diamide-[corrinoid adenosyltranferase] => an [oxidized flavoprotein] + 2 cob(I)yrinate a,c-diamide-[corrinoid adenosyltranferase] + 2 H+ (EC 1.16.8.1; R343-RXN; spontaneous)
   enzyme: cob(II)yrinate a,c-diamide reductase [Brucella melitensis], encoded by cobR (Q8YHT7); cofactors: FMN
   enzyme: cob(II)yrinate a,c-diamide reductase [Salmonella enterica], encoded by fldA (STM0694); cofactors: FMN
   enzyme: cob(II)yrinate a,c-diamide reductase, gene not recorded (protein cob(II)yrinate a,c-diamide reductase subunit); cofactors: FAD
22. 2 ATP + 2 cob(I)yrinate a,c-diamide-[corrinoid adenosyltranferase] + 2 H+ => 2 adenosyl-cob(III)yrinate a,c-diamide + 2 triphosphate + 2 [corrinoid adenosyltransferase] (EC 2.5.1.17; R344-RXN)
   enzyme: corrinoid adenosyltransferase CobO [Salmonella enterica], encoded by cobA (STM1718)
   enzyme: corrinoid adenosyltransferase CobO [Pseudomonas denitrificans], encoded by cobO (P29930)
23. adenosyl-cob(III)yrinate a,c-diamide + 4 L-glutamine + 4 ATP + 4 H2O => 4 H+ + 4 L-glutamate + adenosylcobyrate + 4 ADP + 4 phosphate (EC 6.3.5.10; R345-RXN)
   enzyme: adenosyl-cobyric acid synthase [Pseudomonas denitrificans], encoded by cobQ (P29932); cofactors: Mg2+
   enzyme: adenosyl-cobyrate synthase [Salmonella enterica], encoded by cbiP (STM2019)
24. L-threonine + ATP => L-threonine 3-O-phosphate + ADP + H+ (EC 2.7.1.177; RXN-8626)
   enzyme: L-threonine kinase [Salmonella enterica], encoded by pduX (STM2058)
   enzyme: L-threonine kinase [Methanosarcina mazei], encoded by MmCobD (Q8PVB1)
   enzyme: L-threonine kinase [Cereibacter sphaeroides], encoded by bluE (Q3IZR9)
25. L-threonine 3-O-phosphate + H+ => (R)-1-amino-2-propanol O-2-phosphate + CO2 (EC 4.1.1.81; 4.1.1.81-RXN)
   enzyme: L-threonine-O-3-phosphate decarboxylase [Salmonella enterica], encoded by cobD (STM0644); cofactors: pyridoxal 5'-phosphate
   enzyme: threonine-phosphate decarboxylase [Pseudomonas denitrificans], encoded by cobC (P21633)
   enzyme: threonine-phosphate decarboxylase [Methanosarcina mazei], encoded by MmCobD (Q8PVB1)
26. ATP + adenosylcobyrate + (R)-1-amino-2-propanol O-2-phosphate => ADP + adenosyl-cobinamide phosphate + phosphate + H+ (EC 6.3.1.10; RXN-6261)
   enzyme: adenosylcobinamide-phosphate synthase [Salmonella enterica], encoded by cbiB (STM2034); located in inner membrane (sensu Gram-negative Bacteria)
   enzyme: adenosylcobinamide-phosphate synthase [Halobacterium sp. NRC-1], encoded by cbiB (B0R5X4)
   enzyme: adenosylcobinamide-phosphate synthase [Pseudomonas denitrificans], encoded by cobD (P21634); activated by Mg2+ (allosteric)
   follows step 23
27. H+ + adenosyl-cobinamide phosphate + GTP => adenosylcobinamide-GDP + diphosphate (EC 2.7.7.62; COBINPGUANYLYLTRANS-RXN)
   enzyme: GTP:adenosylcobinamide-phosphate guanylyltransferase [Salmonella enterica], encoded by cobU (STM2018)
   enzyme: adenosylcobinamide-phosphate guanylyltransferase [Halobacterium sp. NRC-1], encoded by cobY (B0R5X6)
   enzyme: cobinamide phosphate guanylyltransferase [Pseudomonas denitrificans], encoded by cobP (P29931)
28. ATP + riboflavin => FMN + ADP + H+ (EC 2.7.1.26; RIBOFLAVINKIN-RXN)
   enzyme: riboflavin kinase [Saccharomyces cerevisiae], encoded by FMN1 (YDR236C); located in mitochondrial inner membrane
   enzyme: riboflavin kinase [Arabidopsis thaliana], encoded by AT4G21470 (At4g21470)
   enzyme: riboflavin kinase [Escherichia coli], encoded by ribF (b0025); located in cytosol
   enzyme: riboflavin kinase [Bacillus subtilis], encoded by ribC (BSU16670)
   enzyme: riboflavin kinase [Homo sapiens], encoded by RFK (Q969G6)
29. FMN + NAD(P)H + 2 H+ => FMNH2 + NAD(P)+ (EC 1.5.1.39; FMNREDUCT-RXN)
   enzyme: FMN reductase [NAD(P)H] [Pseudomonas putida], encoded by ndmD (H9N291); cofactors: a [2Fe-2S] iron-sulfur cluster, a Rieske [2Fe-2S] iron-sulfur cluster, FMN
   enzyme: FMN reductase [Escherichia coli], encoded by fre (b3844); inhibited by AMP (noncompetitive), AMP (competitive), lumichrome (competitive), NADP+ (competitive), lumichrome (noncompetitive), NADP+ (noncompetitive), FAD (competitive); located in cytosol
   enzyme: FMN reductase [NAD(P)H] [Salmonella enterica], encoded by fre (STM3979)
30. FMNH2 + oxygen => 5,6-dimethylbenzimidazole + D-erythrose 4-phosphate + dialurate (EC 1.13.11.79; RXN-8771)
   enzyme: aerobic 5,6-dimethylbenzimidazole synthase [Sinorhizobium meliloti], encoded by bluB (R01841)
31. β-nicotinate D-ribonucleotide + 5,6-dimethylbenzimidazole => α-ribazole 5'-phosphate + nicotinate + H+ (EC 2.4.2.21; DMBPPRIBOSYLTRANS-RXN)
   enzyme: nicotinate-nucleotide--dimethylbenzimidazole phosphoribosyltransferase [Pseudomonas denitrificans], encoded by cobT (P29935)
   enzyme: nicotinate-nucleotide--dimethylbenzimidazole phosphoribosyltransferase [Salmonella enterica], encoded by cobT (STM2016)
   enzyme: nicotinate D-ribonucleotide:5,6-dimethylbenzimidazole phospho-D-ribosyltransferase [Sporomusa ovata], encoded by arsB (F6MZ56) + arsA (F6MZ55)
32. adenosylcobinamide-GDP + α-ribazole 5'-phosphate => adenosylcobalamin 5'-phosphate + GMP + H+ (EC 2.7.8.26; COBALAMIN5PSYN-RXN)
   enzyme: adenosylcobalamin synthase [Methanothermobacter thermautotrophicus], encoded by cobS (MTH_1112); located in plasma membrane
   enzyme: adenosyl-cobalamin-5'-phosphate synthase [Pseudomonas denitrificans], encoded by cobV (P29936); cofactors: Mg2+
   enzyme: cobalamin 5'-phosphate synthase [Escherichia coli], encoded by cobS (b1992); located in inner membrane (sensu Gram-negative Bacteria)
   enzyme: adenosylcobinamide-GDP:α-ribazole-5-phosphate ribazoletransferase [Salmonella enterica], encoded by cobS (STM2017); located in inner membrane (sensu Gram-negative Bacteria)
   follows step 27
33. adenosylcobalamin 5'-phosphate + H2O => adenosylcobalamin + phosphate (EC 3.1.3.73; RXN-8770)
   enzyme: α-ribazole-5'-phosphate phosphatase [Methanosarcina mazei], encoded by cobZ (Q8PVB3)
   enzyme: adenosylcobalamine-5'-phosphate phosphatase [Salmonella enterica], encoded by cobC (STM0643)
   enzyme: adenosylcobalamin 5'-phosphate phosphatase [Methanopyrus kandleri], encoded by cbiS (Q8TUT1)
   enzyme: adenosylcobalamin 5'-phosphate phosphatase [Escherichia coli], encoded by cobC (b0638); located in cytosol

Genes (57): gltX, hemA, HEMA1, HEMA2, GSA1, hemL, ALAD, hemB, hemC, HEMC, HMBS, hemD, AT2G26540, UROS, corA, cysG, MET1, cobA, cobI, cobG, cobZ, cobJ, cobM, cobF, cobK, cobL, cobH, cobB, cobN, cobT, cobS, cobO, cobR, fldA, cobQ, cbiP, pduX, MmCobD, bluE, cobD, cobC, cbiB, cobU, cobY, cobP, FMN1, AT4G21470, ribF, ribC, RFK, ndmD, fre, bluB, arsB, arsA, cobV, cbiS
